Platelet-derived growth factor receptor beta (gene PDGFRB, UniProt Q05030, HMDBP12105); also called PDGF-R-beta, PDGFR-beta, Beta platelet-derived growth factor receptor, Beta-type platelet-derived growth factor receptor, CD140 antigen-like family member B, Platelet-derived growth factor receptor 1, PDGFR-1

Organism: Rattus norvegicus
EC: 2.7.10.1
Specific function: Tyrosine-protein kinase that acts as cell-surface receptor for homodimeric PDGFB and PDGFD and for heterodimers formed by PDGFA and PDGFB, and plays an essential role in the regulation of embryonic development, cell proliferation, survival, differentiation, chemotaxis and migration. Plays an essential role in blood vessel development by promoting proliferation, migration and recruitment of pericytes and smooth muscle cells to endothelial cells. Plays a role in the migration of vascular smooth muscle cells and the formation of neointima at vascular injury sites. Required for normal development of the cardiovascular system. Required for normal recruitment of pericytes (mesangial cells) in the kidney glomerulus, and for normal formation of a branched network of capillaries in kidney glomeruli. Promotes rearrangement of the actin cytoskeleton and the formation of membrane ruffles. Binding of its cognate ligands - homodimeric PDGFB, heterodimers formed by PDGFA and PDGFB or homodimeric PDGFD -leads to the activation of several signaling cascades; the response depends on the nature of the bound ligand and is modulated by the formation of heterodimers between PDGFRA and PDGFRB. Phosphorylates PLCG1, PIK3R1, PTPN11, RASA1/GAP, CBL, SHC1 and NCK1. Activation of PLCG1 leads to the production of the cellular signaling molecules diacylglycerol and inositol 1,4,5-trisphosphate, mobilization of cytosolic Ca(2+) and the activation of protein kinase C. Phosphorylation of PIK3R1, the regulatory subunit of phosphatidylinositol 3-kinase, leads to the activation of the AKT1 signaling pathway. Phosphorylation of SHC1, or of the C-terminus of PTPN11, creates a binding site for GRB2, resulting in the activation of HRAS, RAF1 and down-stream MAP kinases, including MAPK1/ERK2 and/or MAPK3/ERK1. Promotes phosphorylation and activation of SRC family kinases. Promotes phosphorylation of PDCD6IP/ALIX and STAM. Receptor signaling is down-regulated by protein phosphatases that dephosphorylate the receptor and its down-stream effectors, and by rapid internalization of the activated receptor (By similarity).
Domains: Pkinase_Tyr (PF07714), I-set (PF07679), ig (PF00047)

Pathways:
Calcium signaling pathway (map04020); Central carbon metabolism in cancer (map05230); Choline metabolism in cancer (map05231); EGFR tyrosine kinase inhibitor resistance (map01521); Focal adhesion (map04510); Gap junction (map04540); Glioma (map05214); Human papillomavirus infection (map05165); JAK-STAT signaling pathway (map04630); MAPK signaling pathway (map04010); Melanoma (map05218); MicroRNAs in cancer (map05206); Phospholipase D signaling pathway (map04072); PI3K-Akt signaling pathway (map04151); Prostate cancer (map05215); Rap1 signaling pathway (map04015); Ras signaling pathway (map04014); Regulation of actin cytoskeleton (map04810)

Associated metabolites:
Diacylglycerol

Gene Ontology:
Biological process: response to organic cyclic compound; tissue homeostasis; multicellular organismal development; positive regulation of reactive oxygen species metabolic process; positive regulation of cell proliferation; response to retinoic acid; aging; response to hydrogen peroxide; intracellular signal transduction; positive regulation of apoptotic process; male gonad development; blood vessel development; kidney development; response to estradiol stimulus; in utero embryonic development; response to toxin; cellular response to hydrogen peroxide; response to estrogen stimulus; signal transduction; negative regulation of apoptotic process; glycosaminoglycan biosynthetic process; nitrogen compound metabolic process; phosphatidylinositol-mediated signaling; positive regulation of phosphatidylinositol 3-kinase cascade; response to hyperoxia; positive regulation of ERK1 and ERK2 cascade; adrenal gland development; retina vasculature development in camera-type eye; positive regulation of fibroblast proliferation; inner ear development; positive regulation of cell migration; positive regulation of collagen biosynthetic process; aorta morphogenesis; wound healing; cell migration; positive regulation of smooth muscle cell proliferation; skeletal system morphogenesis; ruffle assembly; response to lipid; response to fluid shear stress; platelet-derived growth factor receptor signaling pathway; smooth muscle tissue development; positive regulation of MAP kinase activity; phosphatidylinositol metabolic process; positive regulation of chemotaxis; peptidyl-tyrosine phosphorylation; transmembrane receptor protein tyrosine kinase signaling pathway; protein autophosphorylation; cell migration involved in vasculogenesis; cardiac myofibril assembly; cell chemotaxis; lung growth; metanephric glomerular capillary formation; positive regulation of cell proliferation by VEGF-activated platelet derived growth factor receptor signaling pathway; positive regulation of kinase activity; positive regulation of phosphatidylinositol 3-kinase activity; positive regulation of phospholipase C activity; cell migration involved in coronary angiogenesis; embryonic organ development; metanephric comma-shaped body morphogenesis; metanephric glomerular mesangial cell proliferation involved in metanephros development; metanephric glomerular mesangium development; metanephric glomerulus morphogenesis; metanephric mesenchymal cell migration; metanephric mesenchyme development; metanephric S-shaped body morphogenesis; platelet-derived growth factor receptor-beta signaling pathway; positive regulation of calcium ion import; positive regulation of DNA biosynthetic process; positive regulation of hepatic stellate cell activation; positive regulation of metanephric mesenchymal cell migration by platelet-derived growth factor receptor-beta signaling pathway; positive regulation of mitotic nuclear division; positive regulation of phosphoprotein phosphatase activity; positive regulation of Rho protein signal transduction; positive regulation of smooth muscle cell migration; regulation of actin cytoskeleton organization; regulation of peptidyl-tyrosine phosphorylation; response to ceramide; smooth muscle cell chemotaxis
Cellular component: cytoplasm; plasma membrane; nucleus; membrane; integral to plasma membrane; cell surface; Golgi apparatus; apical plasma membrane; lysosomal lumen; cytoplasmic vesicle; ruffle; intrinsic component of plasma membrane; receptor complex
Molecular function: ATP binding; protein kinase binding; receptor binding; protein kinase activity; enzyme binding; kinase activity; platelet-derived growth factor receptor binding; growth factor binding; phosphatidylinositol 3-kinase binding; platelet-derived growth factor binding; transmembrane receptor protein tyrosine kinase activity; vascular endothelial growth factor binding; platelet-derived growth factor beta-receptor activity; platelet-derived growth factor-activated receptor activity; protein tyrosine kinase activity

References:
PMID 8318539, PMID 11346654